1-(beta-naphthylmethyl)-6,7-dihydroxy-1,2,3,4-tetra-hydroisoquinoline
Ovis aries, Comparative Toxicogenomics Database, MeSH C495109

1-(beta-naphthylmethyl)-6,7-dihydroxy-1,2,3,4-tetra-hydroisoquinoline results in increased expression of mRNA:
- SOD2 (PMID 15118344)
